EC 2.7.11.21: polo kinase (BRENDA) (part 4 of 15)

Cofactors:
- ATP; Saccharomyces cerevisiae, Homo sapiens, Xenopus laevis, Drosophila melanogaster, Schizosaccharomyces pombe, Caenorhabditis elegans, Mammalia, Trypanosoma brucei, Schistosoma mansoni, Mus musculus, Saccharomyces pombe [Rancati 2005, Warnke 2004, Ahonen 2005, Clarke 2005, Nishiyama 2006a, Ruan 2004, Nakajima 2003, Tsvetkov 2003, Ando 2004, Eckerdt 2005, Zhang 2005, Glover 2005, Xie 2005, Hansen 2006, Garcia-Alvarez 2007, Burkard 2007, Nishi 2008, Park 2008, Crasta 2008, Emmitte 2009, Sato 2009, Uckun 2010, Duan 2010, Nappi 2009, Gilmartin 2009]
- ATP; further papers [Gleixner 2010, Chun 2010, Schmit 2009, Keppner 2010, Keppner 2009, Degenhardt 2010, Li 2010, Chopra 2010, Shi 2010, Long 2010, Vitour 2009, Draghetti 2009, Beria 2010, Wang 2009, Liang 2009, Sillibourne 2010, Kishi 2009, Archambault 2009, Andrysik 2010, Schmit 2010, Vidanes 2010, Sun 2009, Park 2009, Chen 2015, Shan 2015]
- ATP; further papers [O'Connor 2015, Liu 2015, Benada 2015, Rawal 2016, Berg 2016, Park 2015, Xiao 2016, Lera 2016, Ritter 2016, Klebba 2015]

Metals and ions:
- Ca2+ (Emi2 only associates with Plx1 after Ca2+ addition, Ca2+-induced Emi2-Plx1 association in cytostatic factor extract relies mostly on the 192RSST motif, whereas the 333RLST motif contributes only slightly to Plx1 binding); Xenopus laevis [Hansen 2006]
- KCl; Homo sapiens [Zhang 2005]
- Mg2+; Homo sapiens, Xenopus laevis [Warnke 2004, Ahonen 2005, Ruan 2004, Ando 2004, Zhang 2005, Hansen 2006]
- Mg2+ (20 mM Mg2+ enhances the enzyme activity, 10 mM is used in assay conditions); Saccharomyces cerevisiae [Chauhan 2019]
- Mg2+ (required); Homo sapiens, Saccharomyces cerevisiae, Drosophila melanogaster [Chen 2015, Shan 2015, O'Connor 2015, Liu 2015, Benada 2015, Rawal 2016, Berg 2016, Park 2015, Xiao 2016, Lera 2016, Ritter 2016, Klebba 2015]
- Mn2+; Saccharomyces cerevisiae, Homo sapiens [Rancati 2005, Warnke 2004, Ruan 2004]
- Mn2+ (required); Drosophila melanogaster [Klebba 2015]

Activators (+):
- Cdc5 is activated by Cdk1 phosphorylation; Saccharomyces cerevisiae [Rodriguez-Rodriguez 2016]
- Plk2 is activated in vivo near the G1- to S-phase transition of the cell cycle; Homo sapiens [Warnke 2004]
- activated by phosphorylation; Drosophila melanogaster, Homo sapiens, Saccharomyces cerevisiae, Xenopus laevis, Saccharomyces pombe [Archambault 2009]
- activation of Plk1 requires phosphorylation of the conserved threonine residue Thr210; Homo sapiens [Chopra 2010]
- activation of SmPlk1 requires phosphorylation of the conserved threonine residue Thr182; Schistosoma mansoni [Long 2010]
- autophosphorylation of serine 305; Homo sapiens [Sillibourne 2010]
- expression of Plk2 is rapidly induced by X-ray irradiation and is partly mediated by p53; Homo sapiens [Xie 2005]
- in vivo enzyme activity is dependent on Cut12; Schizosaccharomyces pombe [MacIver 2003]
- phosphorylation of threonine residues in the T-loop of the kinase domain is pivotal for PLKs activation; Saccharomyces cerevisiae [Rawal 2016]
- plk5 is a DNA damage inducible gene; Mus musculus [Andrysik 2010]
- substrate binding to Plk1 is supposed to promote its activity; Homo sapiens [Garcia-Alvarez 2007]
- Asterless-A-13A (phospho-null Asterless-A (13A) stimulates kinase activity by relieving L1-mediated isoform Plk4 autoinhibition); Drosophila melanogaster [Boese 2018]
- aurora A; Homo sapiens [Chopra 2010]
- aurora A (Plk1 activity is increased upon phosphorylation at threonine-210 by Aurora A in conjunction with Bora); Mammalia [Schmit 2010]
- basic fibroblast growth factor (bFGF, extracellular stimuli to induce NS-1 cell differentiation); Mus musculus [Draghetti 2009]
- Bora (Plk1 activity is increased upon phosphorylation at threonine-210 by Aurora A in conjunction with Bora); Mammalia [Schmit 2010]
- dibutyryl cAMP (dbcAMP, extracellular stimuli to induce NS-1 cell differentiation); Mus musculus [Draghetti 2009]
- forskolin (extracellular stimuli to induce NS-1 cell differentiation); Mus musculus [Draghetti 2009]
- interleukin-6 (IL-6, extracellular stimuli to induce NS-1 cell differentiation); Mus musculus [Draghetti 2009]
- nerve growth factor (NGF, extracellular stimuli to induce NS-1 cell differentiation); Mus musculus [Draghetti 2009]
- nocodazole; Homo sapiens [Higashimoto 2008]
- okadaic acid; Homo sapiens [Tamura 2009]
- pituitary adenylate cyclase-activating polypeptide 38 (PACAP38, extracellular stimuli to induce NS-1 cell differentiation); Mus musculus [Draghetti 2009]

Inhibitors (-):
- 1-NM-PP1 and 3-MB-PP1 have little effect on wild-type; Homo sapiens [Burkard 2007]
- GO 6976 retains PLK4 activity; Homo sapiens [Johnson 2007]
- GSK479719A, albendazole, albendazole sulfoxide, MLN0905, HMN-214 and SBE13 display no inhibitory activity; Schistosoma mansoni [Long 2016]
- Plk1 activity is inhibited upon DNA damage involving ATM or ATR, caffeine blocks the inhibition; Homo sapiens [Xie 2005]
- Plk1 depletion in HeLa Plk RNAi cells by Aurora B inhibitor hesperadin, enzyme depletion delays entry into mitosis and arrest in prometaphase activating the spindle checkpoint; Homo sapiens [Sumara 2004]
- Plk1 expression is decreased during ciplatin-induced apoptosis while p53 is stabilized; Homo sapiens [Ando 2004]
- Plk4 possesses an autoinhibitory mechanism mediated by a linker (L1) near the kinase domain, newly synthesized Plk4 is autoinhibited by L1. Autoinhibition is a conserved feature of Plks. In the case of Plk4, autoinhibition is relieved after homodimerization and is accomplished by PB3 and by autophosphorylation of L1. In contrast, autophosphorylation of the second linker promotes separation of the Plk4 homodimer. Mechanism for Plk4 autoinhibition, overview; Drosophila melanogaster [Klebba 2015]
- design and synthesis of series of small-molecule non-ATP-competitive Plk1 inhibitors targeting the substrate-binding pocket are designed through rational drug design, molecular docking. Some comound are selective against inhibitory selectivity against polo kinases Plk2 and Plk3. Growth inhibition activity with HeLa and MCF-7 cells; Homo sapiens [Chen 2015]
- identification of indole-3-carboxylic acids as non-ATP-competitive Plk1 inhibitors; Homo sapiens [Liu 2015]
- in vivo inhibition of Plk1 by DNA damage is ATM- or ATR-dependent; Homo sapiens [Zhang 2005]
- inhibited by Plk1-specific antibodies; Homo sapiens [Randall 2007]
- not inhibited by dithiothreitol; Saccharomyces cerevisiae [Chauhan 2019]
- only simultaneous mutation of both motifs 192RSST195 and 333RLST336 of Emi2 abrogates polo box domain binding of Plx1; Xenopus laevis [Hansen 2006]
- the enzyme activity is inhibited upon DNA damage; Saccharomyces cerevisiae [Xie 2005]
- the kinase activity is regulated by the conserved C-terminal polo box domain which acts as both an autoinhibitory domain and a subcellular localization domain; Homo sapiens [Cheng 2003]
- the polo-box domain is unique to the five-member family of polo-like kinases, and its inhibition is sufficient to inhibit the enzyme. Small molecule and peptide-based inhibitors of the Plk1 polo-box domain, PBD, detailed overview; Homo sapiens [Berg 2016]
- (-)-epigallocatechin; Homo sapiens [Berg 2016]
- (1R)-1-[(3S,6S,9S,12S,15S)-19-(6-[[2-(1-acetyl-1H-indol-3-yl)ethyl]amino]-6-oxohexyl)-3-carbamoyl-9-(hydroxymethyl)-12-(1H-imidazol-5-ylmethyl)-15-(2-methylpropyl)-5,8,11,14,17,20-hexaoxo-1-thia-4,7,10,13,16,19-hexaazacyclohenicosan-6-yl]ethyl phosphate (PL-116); Homo sapiens [Berg 2016]
- (1R)-1-[(3S,6S,9S,12S,15S)-19-(6-[[2-(1-acetyl-1H-indol-3-yl)ethyl]amino]-6-oxohexyl)-3-carbamoyl-9-(hydroxymethyl)-15-(2-methylpropyl)-5,8,11,14,17,20-hexaoxo-12-[[1-(9-phenylnonyl)-1H-imidazol-5-yl]methyl]-1-thia-4,7,10,13,16,19-hexaazacyclohenicosan-6-yl]ethyl phosphate (PL-120); Homo sapiens [Berg 2016]
- (2Z)-2-(5-bromo-2-methoxybenzylidene)-6-methyl-7H-[1,3]thiazolo[3,2-b][1,2,4]triazine-3,7(2H)-dione; Homo sapiens [Berg 2016]
- (3-[5-methyl-2-[(3,4,5-trimethoxyphenyl)amino]imidazo[5,1-f][1,2,4]triazin-7-yl]phenyl)(phenyl)methanone; Mammalia [Cheung 2008]
- (3S)-4-amino-4-oxo-3-([[2-(4-phenylbutyl)-1-(2-phenylethyl)-1H-benzimidazol-5-yl]carbonyl]amino)butan-2-yl phosphate; Homo sapiens [Berg 2016]
- (4E)-4-(hydroxyimino)-5-methyl-2-(propan-2-yl)cyclohexa-2,5-dien-1-one; Homo sapiens [Liu 2015]
- (4E)-4-(hydroxyimino)-5-methyl-2-(propan-2-yl)cyclohexa-2,5-dien-1-one (i.e. poloxime, PXE); Homo sapiens [Chen 2015]
- (4E)-5-methyl-4-[[(2-methylbenzoyl)oxy]imino]-2-(propan-2-yl)cyclohexa-2,5-dien-1-one; Homo sapiens [Berg 2016]
- (4E)-5-methyl-4-[[(2-methylbenzoyl)oxy]imino]-2-(propan-2-yl)cyclohexa-2,5-dien-1-one (poloxin); Schistosoma mansoni [Long 2016]
- (4E)-5-methyl-4-{[(2-methylbenzoyl)oxy]imino}-2-(propan-2-yl)cyclohexa-2,5-dien-1-one; Homo sapiens [Liu 2015]
- (4E)-5-methyl-4-{[(2-methylbenzoyl)oxy]imino}-2-(propan-2-yl)cyclohexa-2,5-dien-1-one (i.e. poloxin); Homo sapiens [Chen 2015]
- (4R)-1-acetyl-4-(4-phenylbutoxy)prolyl-L-leucyl-L-histidyl-L-seryl-O-phosphono-L-threoninamide; Homo sapiens [Berg 2016]
- (4R)-1-acetyl-4-[[(E)-(3-phenylpropylidene)amino]oxy]prolyl-L-leucyl-L-histidyl-L-seryl-O-phosphono-L-threoninamide; Homo sapiens [Berg 2016]
- (7R)-2-[5-(2,4-difluorophenyl)-1H-pyrazol-4-yl]-7-ethyl-5-methyl-8-(1-methyl-1H-pyrazol-4-yl)-7,8-dihydropteridin-6(5H)-one; Homo sapiens [Bowers 2013]
- (7R)-7-ethyl-2-[2-(4-fluorophenyl)-1H-imidazol-1-yl]-5-methyl-8-(1-methyl-1H-pyrazol-3-yl)-7,8-dihydropteridin-6(5H)-one (good selectivity over Plk-1 (193-fold), good permeability and moderate microsomal stability. When dosed orally in rats, the inhibitor demonstrates a 41-45% reduction of pS129-a-synuclein levels in the cerebral cortex); Homo sapiens [Bowers 2013]
- (7R)-7-ethyl-2-[2-(4-fluorophenyl)-1H-imidazol-1-yl]-5-methyl-8-(1-methyl-1H-pyrazol-4-yl)-7,8-dihydropteridin-6(5H)-one; Homo sapiens [Bowers 2013]
- (7R)-7-ethyl-2-[2-(4-fluorophenyl)-1H-imidazol-1-yl]-5-methyl-8-(1-methyl-1H-pyrazol-5-yl)-7,8-dihydropteridin-6(5H)-one; Homo sapiens [Bowers 2013]
- (7R)-7-ethyl-2-[2-(4-fluorophenyl)-1H-imidazol-1-yl]-5-methyl-8-(1H-pyrazol-4-yl)-7,8-dihydropteridin-6(5H)-one; Homo sapiens [Bowers 2013]
- (7R)-7-ethyl-2-[2-(4-fluorophenyl)-1H-imidazol-1-yl]-5-methyl-8-(3,3,3-trifluoropropyl)-7,8-dihydropteridin-6(5H)-one; Homo sapiens [Bowers 2013]
- (7R)-7-ethyl-2-[2-(4-fluorophenyl)-1H-imidazol-1-yl]-5-methyl-8-(oxetan-3-yl)-7,8-dihydropteridin-6(5H)-one; Homo sapiens [Bowers 2013]
- (7R)-7-ethyl-2-[2-(4-fluorophenyl)-1H-imidazol-1-yl]-5-methyl-8-[(3S)-tetrahydrofuran-3-yl]-7,8-dihydropteridin-6(5H)-one; Homo sapiens [Bowers 2013]
- (7R)-7-ethyl-5-methyl-2-(2-phenyl-1H-imidazol-1-yl)-8-(3,3,3-trifluoropropyl)-7,8-dihydropteridin-6(5H)-one; Homo sapiens [Bowers 2013]
- (7R)-7-ethyl-5-methyl-2-(2-phenyl-1H-imidazol-1-yl)-8-(propan-2-yl)-7,8-dihydropteridin-6(5H)-one; Homo sapiens [Bowers 2013]
- (7R)-7-ethyl-5-methyl-2-(2-phenyl-1H-imidazol-1-yl)-8-(pyrimidin-5-yl)-7,8-dihydropteridin-6(5H)-one; Homo sapiens [Bowers 2013]
- (7R)-7-ethyl-5-methyl-2-(2-phenyl-1H-imidazol-1-yl)-8-[(3R)-tetrahydrofuran-3-yl]-7,8-dihydropteridin-6(5H)-one; Homo sapiens [Bowers 2013]
- (7R)-7-ethyl-5-methyl-2-(2-phenyl-1H-imidazol-1-yl)-8-[(3S)-tetrahydrofuran-3-yl]-7,8-dihydropteridin-6(5H)-one; Homo sapiens [Bowers 2013]
- (7R)-7-ethyl-5-methyl-8-(1H-pyrazol-4-yl)-2-[5-(1,3-thiazol-2-yl)-1H-pyrazol-4-yl]-7,8-dihydropteridin-6(5H)-one; Homo sapiens [Bowers 2013]
- (7R)-7-ethyl-5-methyl-8-(tetrahydro-2H-pyran-4-yl)-2-[5-(1,3-thiazol-2-yl)-1H-pyrazol-4-yl]-7,8-dihydropteridin-6(5H)-one; Homo sapiens [Bowers 2013]
- (7R)-7-ethyl-5-methyl-8-(tetrahydrofuran-3-yl)-2-[5-(1,3-thiazol-2-yl)-1H-pyrazol-4-yl]-7,8-dihydropteridin-6(5H)-one; Homo sapiens [Bowers 2013]
- (7R)-8-(3,3-difluorocyclobutyl)-7-ethyl-2-[2-(4-fluorophenyl)-1H-imidazol-1-yl]-5-methyl-7,8-dihydropteridin-6(5H)-one; Homo sapiens [Bowers 2013]
- (R)-4-[(8-cyclopentyl-7-ethyl-5,6,7,8-tetrahydro-5-methyl-6-oxo-2-pteridinyl)amino]-3-methoxy-N-(1-methyl-4-piperidinyl)benzamide (i.e. BI2536); Homo sapiens [Liu 2012]
- 1-(1-methylpiperidin-4-yl)-8-(phenylamino)-4,5-dihydro-1H-pyrazolo[4,3-h]quinazoline-3-carboxamide; Homo sapiens [Beria 2010]
- 1-(2-fluorophenyl)-3-methyl-N-[(1S)-1-phenylethyl]-1H-pyrazolo[4,3-c]pyridin-6-amine; Danio rerio [Fucini 2008]
- 1-(2-hydroxyethyl)-2-(2-[[5-(4-methylpiperazin-1-yl)-2-(trifluoromethoxy)phenyl]amino]pyrimidin-4-yl)-1,5,6,7-tetrahydro-4H-pyrrolo[3,2-c]pyridin-4-one; Homo sapiens [Caruso 2012]
- 1-(2-hydroxyethyl)-5-(2-[[5-(4-methylpiperazin-1-yl)-2-(trifluoromethoxy)phenyl]amino]pyrimidin-4-yl)-1H-pyrrole-3-carboxamide; Homo sapiens [Caruso 2012]
- 1-(2-methoxyphenyl)-3-methyl-N-[(1S)-1-phenylethyl]-1H-pyrazolo[4,3-c]pyridin-6-amine; Danio rerio [Fucini 2008]
- 1-(26-oxo-2,5,8,11,14,17,20,23-octaoxahexacosan-26-yl)-L-prolyl-L-leucyl-3-(8-phenyloctyl)-L-histidyl-L-seryl-(3R)-4-phosphono-L-valinamide; Homo sapiens [Berg 2016]
- 1-(3,5-dichlorophenyl)-3-methyl-N-[(1S)-1-phenylethyl]-1H-pyrazolo[4,3-c]pyridin-6-amine; Danio rerio [Fucini 2008]
- 1-(3,5-dimethylphenyl)-3-methyl-N-[(1S)-1-phenylethyl]-1H-pyrazolo[4,3-c]pyridin-6-amine; Danio rerio [Fucini 2008]
- 1-(3-bromo-5-chlorophenyl)-3-methyl-N-[(1S)-1-phenylethyl]-1H-pyrazolo[4,3-c]pyridin-6-amine; Danio rerio [Fucini 2008]
- 1-(3-chlorophenyl)-3-methyl-N-[(1S)-1-phenylethyl]-1H-pyrazolo[4,3-c]pyridin-6-amine; Danio rerio [Fucini 2008]
- 1-(3-fluorophenyl)-3-methyl-N-[(1S)-1-phenylethyl]-1H-pyrazolo[4,3-c]pyridin-6-amine; Danio rerio [Fucini 2008]
- 1-(3-methoxyphenyl)-3-methyl-N-[(1S)-1-phenylethyl]-1H-pyrazolo[4,3-c]pyridin-6-amine; Danio rerio [Fucini 2008]
- 1-(4-fluorophenyl)-3-methyl-N-[(1S)-1-phenylethyl]-1H-pyrazolo[4,3-c]pyridin-6-amine; Danio rerio [Fucini 2008]
- 1-(4-methoxyphenyl)-3-methyl-N-[(1S)-1-phenylethyl]-1H-pyrazolo[4,3-c]pyridin-6-amine; Danio rerio [Fucini 2008]
- 1-(5-methyl-2-trifluoro-methyl-furan-3-yl)-3-(5-[2-[6-(1H-[1,2,4]triazol-3-ylamino)-pyrimidin-4-ylamino]-ethyl]-thiazol-2-yl)urea; Danio rerio [Elling 2008b]
- 1-[2-hydroxy-3-(4-methylpiperazin-1-yl)propyl]-1H-indole-3-carboxylic acid; Homo sapiens [Liu 2015]
- 1-[2-hydroxy-3-(piperidin-1-yl)propyl]-1H-indole-3-carboxylic acid; Homo sapiens [Liu 2015]
- 1-[2-hydroxy-3-(pyrrolidin-1-yl)propyl]-1H-indole-3-carboxylic acid; Homo sapiens [Liu 2015]
- 1-[3-(3-aminopropyl)phenyl]-3-methyl-N-[(1S)-1-phenylethyl]-1H-pyrazolo[4,3-c]pyridin-6-amine; Danio rerio [Fucini 2008]
- 1-[3-(diethylamino)-2-hydroxypropyl]-1H-indole-3-carboxylic acid; Homo sapiens [Liu 2015]
- 1-[3-(dimethylamino)phenyl]-3-methyl-N-[(1S)-1-phenylethyl]-1H-pyrazolo[4,3-c]pyridin-6-amine; Danio rerio [Fucini 2008]
- 1-acetyl-L-prolyl-L-leucyl-3-(8-phenyloctyl)-L-histidyl-L-seryl-O-phosphono-L-threoninamide; Homo sapiens [Berg 2016]
- 1-acetyl-L-prolyl-L-leucyl-3-[3-(2-hydroxyethyl)-1-(8-phenyloctyl)-1H-imidazol-3-ium-5-yl]-L-alanyl-L-seryl-O-[[[(2,2-dimethylpropanoyl)oxy]methoxy](hydroxy)phosphoryl]-L-threoninamide; Homo sapiens [Berg 2016]
- 1-acetyl-L-prolyl-L-leucyl-3-[3-(2-hydroxyethyl)-1-(8-phenyloctyl)-1H-imidazol-3-ium-5-yl]-L-alanyl-L-seryl-O-phosphono-L-threoninamide; Homo sapiens [Berg 2016]
- 1-cyclohexyl-8-(phenylamino)-4,5-dihydro-1H-pyrazolo[4,3-h]quinazoline-3-carboxamide; Homo sapiens [Beria 2010]
- 1-methyl-2-(2-[[5-(4-methylpiperazin-1-yl)-2-(trifluoromethoxy)phenyl]amino]pyrimidin-4-yl)-1,5,6,7-tetrahydro-4H-pyrrolo[3,2-c]pyridin-4-one (high levels of selectivity on a panel of unrelated kinases, as well as against PLK2 and PLK3 isoforms, acceptable oral bioavailability in mice making this inhibitor a suitable candidate for further in vivo activity studies); Homo sapiens [Caruso 2012]
- 1-methyl-5-(2-[[5-(4-methylpiperazin-1-yl)-2-(trifluoromethoxy)phenyl]amino]pyrimidin-4-yl)-1H-pyrrole-3-carboxamide (high levels of selectivity on a panel of unrelated kinases, as well as against PLK2 and PLK3 isoforms, acceptable oral bioavailability in mice making this inhibitor a suitable candidate for further in vivo activity studies); Homo sapiens [Caruso 2012]
- 1-methyl-5-(2-[[5-(piperazin-1-yl)-2-(trifluoromethoxy)phenyl]amino]pyrimidin-4-yl)-1H-pyrrole-3-carboxamide; Homo sapiens [Caruso 2012]
- 1-methyl-8-(phenylamino)-4,5-dihydro-1H-pyrazolo[4,3-h]quinazoline-3-carboxamide; Homo sapiens [Beria 2010]
- 1-methyl-8-(phenylamino)-4,5-dihydro-1H-pyrazolo[4,3-h]quinazoline-3-carboxylic acid; Homo sapiens [Beria 2010]
- 1-methyl-8-[(2-methylphenyl)amino]-4,5-dihydro-1H-pyrazolo[4,3-h]quinazoline-3-carboxamide; Homo sapiens [Beria 2010]
- 1-methyl-8-[(2-nitrophenyl)amino]-4,5-dihydro-1H-pyrazolo[4,3-h]quinazoline-3-carboxamide; Homo sapiens [Beria 2010]
- 1-methyl-8-[(2-phenoxyphenyl)amino]-4,5-dihydro-1H-pyrazolo[4,3-h]quinazoline-3-carboxamide; Homo sapiens [Beria 2010]
- 1-methyl-8-[(2-sulfamoylphenyl)amino]-4,5-dihydro-1H-pyrazolo[4,3-h]quinazoline-3-carboxamide; Homo sapiens [Beria 2010]
- 1-methyl-8-[(3-nitrophenyl)amino]-4,5-dihydro-1H-pyrazolo[4,3-h]quinazoline-3-carboxamide; Homo sapiens [Beria 2010]
- 1-methyl-8-[(4-nitrophenyl)amino]-4,5-dihydro-1H-pyrazolo[4,3-h]quinazoline-3-carboxamide; Homo sapiens [Beria 2010]
- 1-methyl-8-[[2-(methylamino)phenyl]amino]-4,5-dihydro-1H-pyrazolo[4,3-h]quinazoline-3-carboxamide; Homo sapiens [Beria 2010]
- 1-methyl-8-[[2-(methylsulfanyl)phenyl]amino]-4,5-dihydro-1H-pyrazolo[4,3-h]quinazoline-3-carboxamide; Homo sapiens [Beria 2010]
- 1-methyl-8-[[2-(phenylamino)phenyl]amino]-4,5-dihydro-1H-pyrazolo[4,3-h]quinazoline-3-carboxamide; Homo sapiens [Beria 2010]
- 1-methyl-8-[[2-(phenylcarbonyl)phenyl]amino]-4,5-dihydro-1H-pyrazolo[4,3-h]quinazoline-3-carboxamide; Homo sapiens [Beria 2010]
- 1-methyl-8-[[2-(phenylsulfanyl)phenyl]amino]-4,5-dihydro-1H-pyrazolo[4,3-h]quinazoline-3-carboxamide; Homo sapiens [Beria 2010]
- 1-methyl-8-[[2-(propan-2-yl)phenyl]amino]-4,5-dihydro-1H-pyrazolo[4,3-h]quinazoline-3-carboxamide; Homo sapiens [Beria 2010]
- 1-methyl-8-[[2-(trifluoromethyl)phenyl]amino]-4,5-dihydro-1H-pyrazolo[4,3-h]quinazoline-3-carboxamide; Homo sapiens [Beria 2010]
- 1-methyl-8-[[3-(trifluoromethyl)phenyl]amino]-4,5-dihydro-1H-pyrazolo[4,3-h]quinazoline-3-carboxamide; Homo sapiens [Beria 2010]
- 1-methyl-8-[[4-(trifluoromethyl)phenyl]amino]-4,5-dihydro-1H-pyrazolo[4,3-h]quinazoline-3-carboxamide; Homo sapiens [Beria 2010]
- 1-methyl-N-phenyl-8-(phenylamino)-4,5-dihydro-1H-pyrazolo[4,3-h]quinazoline-3-carboxamide; Homo sapiens [Beria 2010]
- 1-phenyl-8-(phenylamino)-4,5-dihydro-1H-pyrazolo[4,3-h]quinazoline-3-carboxamide; Homo sapiens [Beria 2010]

References:
[Rancati 2005] Rancati, G.; Crispo, V.; Lucchini, G.; Piatti, S. Mad3/BubR1 phosphorylation during spindle checkpoint activation depends on both Polo and Aurora kinases in budding yeast (2005), Cell Cycle, 4, 972-980.
[Warnke 2004] Warnke, S.; Kemmler, S.; Hames, R.S.; Tsai, H.L.; Hoffmann-Rohrer, U.; Fry, A.M.; Hoffmann, I. Polo-like kinase-2 is required for centriole duplication in mammalian cells (2004), Curr. Biol., 14, 1200-1207.
[Sumara 2004] Sumara, I.; Gimenez-Abian, J.F.; Gerlich, D.; Hirota, T.; Kraft, C.; de la Torre, C.; Ellenberg, J.; Peters, J.M. Roles of polo-like kinase 1 in the assembly of functional mitotic spindles (2004), Curr. Biol., 14, 1712-1722.
[Ahonen 2005] Ahonen, L.J.; Kallio, M.J.; Daum, J.R.; Bolton, M.; Manke, I.A.; Yaffe, M.B.; Stukenberg, P.T.; Gorbsky, G.J. Polo-like kinase 1 creates the tension-sensing 3F3/2 phosphoepitope and modulates the association of spindle-checkpoint proteins at kinetochores (2005), Curr. Biol., 15, 1078-1089.
[Clarke 2005] Clarke, A.S.; Tang, T.T.; Ooi, D.L.; Orr-Weaver, T.L. POLO kinase regulates the Drosophila centromere cohesion protein MEI-S332 (2005), Dev. Cell, 8, 53-64.
[Cheng 2003] Cheng, K.Y.; Lowe, E.D.; Sinclair, J.; Nigg, E.A.; Johnson, L.N. The crystal structure of the human polo-like kinase-1 polo box domain and its phospho-peptide complex (2003), EMBO J., 22, 5757-5768.
[Nishiyama 2006a] Nishiyama, A.; Muraki, K.; Saito, M.; Ohsumi, K.; Kishimoto, T.; Ishikawa, F. Cell-cycle-dependent Xenopus TRF1 recruitment to telomere chromatin regulated by Polo-like kinase (2006), EMBO J., 25, 575-584.
[Ruan 2004] Ruan, Q.; Wang, Q.; Xie, S.; Fang, Y.; Darzynkiewicz, Z.; Guan, K.; Jhanwar-Uniyal, M.; Dai, W. Polo-like kinase 3 is Golgi localized and involved in regulating Golgi fragmentation during the cell cycle (2004), Exp. Cell Res., 294, 51-59.
[MacIver 2003] MacIver, F.H.; Tanaka, K.; Robertson, A.M.; Hagan, I.M. Physical and functional interactions between polo kinase and the spindle pole component Cut12 regulate mitotic commitment in S. pombe (2003), Genes Dev., 17, 1507-1523.
[Nakajima 2003] Nakajima, H.; Toyoshima-Morimoto, F.; Taniguchi, E.; Nishida, E. Identification of a consensus motif for Plk (Polo-like kinase) phosphorylation reveals Myt1 as a Plk1 substrate (2003), J. Biol. Chem., 278, 25277-25280.
[Tsvetkov 2003] Tsvetkov, L.; Xu, X.; Li, J.; Stern, D.F. Polo-like kinase 1 and Chk2 interact and co-localize to centrosomes and the midbody (2003), J. Biol. Chem., 278, 8468-8475.
[Ando 2004] Ando, K.; Ozaki, T.; Yamamoto, H.; Furuya, K.; Hosoda, M.; Hayashi, S.; Fukuzawa, M.; Nakagawara, A. Polo-like kinase 1 (Plk1) inhibits p53 function by physical interaction and phosphorylation (2004), J. Biol. Chem., 279, 25549-25561.
[Eckerdt 2005] Eckerdt, F.; Yuan, J.; Saxena, K.; Martin, B.; Kappel, S.; Lindenau, C.; Kramer, A.; Naumann, S.; Daum, S.; Fischer, G.; Dikic, I.; Kaufmann, M.; Strebhardt, K. Polo-like kinase 1-mediated phosphorylation stabilizes Pin1 by inhibiting its ubiquitination in human cells (2005), J. Biol. Chem., 280, 36575-36583.
[Zhang 2005] Zhang, W.; Fletcher, L.; Muschel, R.J. The role of polo-like kinase 1 in the inhibition of centrosome separation after ionizing radiation (2005), J. Biol. Chem., 280, 42994-42999.
[Glover 2005] Glover, D.M. Polo kinase and progression through M phase in Drosophila: a perspective from the spindle poles (2005), Oncogene, 24, 230-237.
[Xie 2005] Xie, S.; Xie, B.; Lee, M.Y.; Dai, W. Regulation of cell cycle checkpoints by polo-like kinases (2005), Oncogene, 24, 277-286.
[Hansen 2006] Hansen, D.V.; Tung, J.J.; Jackson, P.K. CaMKII and Polo-like kinase 1 sequentially phosphorylate the cytostatic factor Emi2/XErp1 to trigger its destruction and meiotic exit (2006), Proc. Natl. Acad. Sci. USA, 103, 608-613.
[Johnson 2007] Johnson, E.F.; Stewart, K.D.; Woods, K.W.; Giranda, V.L.; Luo, Y. Pharmacological and functional comparison of the polo-like kinase family: insight into inhibitor and substrate specificity (2007), Biochemistry, 46, 9551-9563.
[Randall 2007] Randall, C.L.; Burkard, M.E.; Jallepalli, P.V. Polo kinase and cytokinesis initiation in Mammalian cells: harnessing the awesome power of chemical genetics (2007), Cell Cycle, 6, 1713-1717.
[Garcia-Alvarez 2007] Garcia-Alvarez, B.; de Carcer, G.; Ibanez, S.; Bragado-Nilsson, E.; Montoya, G. Molecular and structural basis of polo-like kinase 1 substrate recognition: Implications in centrosomal localization (2007), Proc. Natl. Acad. Sci. USA, 104, 3107-3112.
[Burkard 2007] Burkard, M.E.; Randall, C.L.; Larochelle, S.; Zhang, C.; Shokat, K.M.; Fisher, R.P.; Jallepalli, P.V. Chemical genetics reveals the requirement for Polo-like kinase 1 activity in positioning RhoA and triggering cytokinesis in human cells (2007), Proc. Natl. Acad. Sci. USA, 104, 4383-4388.
[Elling 2008b] Elling, R.A.; Fucini, R.V.; Hanan, E.J.; Barr, K.J.; Zhu, J.; Paulvannan, K.; Yang, W.; Romanowski, M.J. Structure of the Brachydanio rerio Polo-like kinase 1 (Plk1) catalytic domain in complex with an extended inhibitor targeting the adaptive pocket of the enzyme (2008), Acta Crystallogr. Sect. F, 64, 686-691.
[Fucini 2008] Fucini, R.V.; Hanan, E.J.; Romanowski, M.J.; Elling, R.A.; Lew, W.; Barr, K.J.; Zhu, J.; Yoburn, J.C.; Liu, Y.; Fahr, B.T.; Fan, J.; Lu, Y.; Pham, P.; Choong, I.C.; VanderPorten, E.C.; Bui, M.; Purkey, H.E.; Evanchik, M.J.; Yang, W. Design and synthesis of 2-amino-pyrazolopyridines as Polo-like kinase 1 inhibitors (2008), Bioorg. Med. Chem. Lett., 18, 5648-5652.
[Cheung 2008] Cheung, M.; Kuntz, K.W.; Pobanz, M.; Salovich, J.M.; Wilson, B.J.; Andrews, C.W.; Shewchuk, L.M.; Epperly, A.H.; Hassler, D.F.; Leesnitzer, M.A.; Smith, J.L.; Smith, G.K.; Lansing, T.J.; Mook, R.A. Imidazo[5,1-f][1,2,4]triazin-2-amines as novel inhibitors of polo-like kinase 1 (2008), Bioorg. Med. Chem. Lett., 18, 6214-6217.
[Nishi 2008] Nishi, Y.; Rogers, E.; Robertson, S.M.; Lin, R. Polo kinases regulate C. elegans embryonic polarity via binding to DYRK2-primed MEX-5 and MEX-6 (2008), Development, 135, 687-697.
[Park 2008] Park, C.J.; Park, J.E.; Karpova, T.S.; Soung, N.K.; Yu, L.R.; Song, S.; Lee, K.H.; Xia, X.; Kang, E.; Dabanoglu, I.; Oh, D.Y.; Zhang, J.Y.; Kang, Y.H.; Wincovitch, S.; Huffaker, T.C.; Veenstra, T.D.; McNally, J.G.; Lee, K.S. Requirement for the budding yeast polo kinase Cdc5 in proper microtubule growth and dynamics (2008), Eukaryot. Cell, 7, 444-453.
[Higashimoto 2008] Higashimoto, T.; Chan, N.; Lee, Y.K.; Zandi, E. Regulation of IKK by phosphorylation of gamma binding domain of Ikappa Ba kinase beta by polo-like kinase 1 (2008), J. Biol. Chem., 283, 35354-35367.
[Crasta 2008] Crasta, K.; Lim, H.H.; Giddings, T.H.; Winey, M.; Surana, U. Inactivation of Cdh1 by synergistic action of Cdk1 and polo kinase is necessary for proper assembly of the mitotic spindle (2008), Nat. Cell Biol., 10, 665-675.
[Tamura 2009] Tamura, Y.; Simizu, S.; Muroi, M.; Takagi, S.; Kawatani, M.; Watanabe, N.; Osada, H. Polo-like kinase 1 phosphorylates and regulates Bcl-x(L) during pironetin-induced apoptosis (2009), Oncogene, 28, 107-116.
[Emmitte 2009] Emmitte, K.A.; Adjabeng, G.M.; Adjebang, G.M.; Andrews, C.W.; Alberti, J.G.; Bambal, R.; Chamberlain, S.D.; Davis-Ward, R.G.; Dickson, H.D.; Hassler, D.F.; Hornberger, K.R.; Jackson, J.R.; Kuntz, K.W.; Lansing, T.J.; Mook, R.A.; Nailor, K.E.; Pobanz, M.A.; Smith, S.C.; Sung, C.M.; Cheung, M. Design of potent thiophene inhibitors of polo-like kinase 1 with improved solubility and reduced protein binding (2009), Bioorg. Med. Chem. Lett., 19, 1694-1697.
[Sato 2009] Sato, Y.; Onozaki, Y.; Sugimoto, T.; Kurihara, H.; Kamijo, K.; Kadowaki, C.; Tsujino, T.; Watanabe, A.; Otsuki, S.; Mitsuya, M.; Iida, M.; Haze, K.; Machida, T.; Nakatsuru, Y.; Komatani, H.; Kotani, H.; Iwasawa, Y. Imidazopyridine derivatives as potent and selective polo-like kinase (PLK) inhibitors (2009), Bioorg. Med. Chem. Lett., 19, 4673-4678.
[Uckun 2010] Uckun, F.M.; Ozer, Z.; Qazi, S.; Tuel-Ahlgren, L.; Mao, C. Polo-like-kinase 1 (PLK1) as a molecular target to overcome SYK-mediated resistance of B-lineage acute lymphoblastic leukaemia cells to oxidative stress (2010), Br. J. Haematol., 148, 714-725.
[Duan 2010] Duan, Z.; Ji, D.; Weinstein, E.J.; Liu, X.; Susa, M.; Choy, E.; Yang, C.; Mankin, H.; Hornicek, F.J. Lentiviral shRNA screen of human kinases identifies PLK1 as a potential therapeutic target for osteosarcoma (2010), Cancer Lett., 293, 220-229.
[Nappi 2009] Nappi, T.C.; Salerno, P.; Zitzelsberger, H.; Carlomagno, F.; Salvatore, G.; Santoro, M. Identification of Polo-like kinase 1 as a potential therapeutic target in anaplastic thyroid carcinoma (2009), Cancer Res., 69, 1916-1923.
[Gilmartin 2009] Gilmartin, A.G.; Bleam, M.R.; Richter, M.C.; Erskine, S.G.; Kruger, R.G.; Madden, L.; Hassler, D.F.; Smith, G.K.; Gontarek, R.R.; Courtney, M.P.; Sutton, D.; Diamond, M.A.; Jackson, J.R.; Laquerre, S.G. Distinct concentration-dependent effects of the polo-like kinase 1-specific inhibitor GSK461364A, including differential effect on apoptosis (2009), Cancer Res., 69, 6969-6977.
[Gleixner 2010] Gleixner, K.V.; Ferenc, V.; Peter, B.; Gruze, A.; Meyer, R.A.; Hadzijusufovic, E.; Cerny-Reiterer, S.; Mayerhofer, M.; Pickl, W.F.; Sillaber, C.; Valent, P. Polo-like kinase 1 (Plk1) as a novel drug target in chronic myeloid leukemia: overriding imatinib resistance with the Plk1 inhibitor BI 2536 (2010), Cancer Res., 70, 1513-1523.
[Chun 2010] Chun, G.; Bae, D.; Nickens, K.; OBrien, T.J.; Patierno, S.R.; Ceryak, S. Polo-like kinase 1 enhances survival and mutagenesis after genotoxic stress in normal cells through cell cycle checkpoint bypass (2010), Carcinogenesis, 31, 785-793.
[Schmit 2009] Schmit, T.L.; Zhong, W.; Nihal, M.; Ahmad, N. Polo-like kinase 1 (Plk1) in non-melanoma skin cancers (2009), Cell Cycle, 8, 2697-2702.
[Keppner 2010] Keppner, S.; Proschak, E.; Kaufmann, M.; Strebhardt, K.; Schneider, G.; Spaenkuch, B. Biological impact of freezing Plk1 in its inactive conformation in cancer cells (2010), Cell Cycle, 9, 761-773.
[Keppner 2009] Keppner, S.; Proschak, E.; Schneider, G.; Spaenkuch, B. Identification and validation of a potent type II inhibitor of inactive polo-like kinase 1 (2009), ChemMedChem, 4, 1806-1809.
[Degenhardt 2010] Degenhardt, Y.; Lampkin, T. Targeting Polo-like kinase in cancer therapy (2010), Clin. Cancer Res., 16, 384-389.
[Li 2010] Li, Z.; Umeyama, T.; Li, Z.; Wang, C.C. Polo-like kinase guides cytokinesis in Trypanosoma brucei through an indirect means (2010), Eukaryot. Cell, 9, 705-716.
[Chopra 2010] Chopra, P.; Sethi, G.; Dastidar, S.G.; Ray, A. Polo-like kinase inhibitors: an emerging opportunity for cancer therapeutics (2010), Expert Opin. Investig. Drugs, 19, 27-43.
[Shi 2010] Shi, W.; Alajez, N.M.; Bastianutto, C.; Hui, A.B.; Mocanu, J.D.; Ito, E.; Busson, P.; Lo, K.W.; Ng, R.; Waldron, J.; OSullivan, B.; Liu, F.F. Significance of Plk1 regulation by miR-100 in human nasopharyngeal cancer (2010), Int. J. Cancer, 126, 2036-2048.
[Long 2010] Long, T.; Cailliau, K.; Beckmann, S.; Browaeys, E.; Trolet, J.; Grevelding, C.G.; Dissous, C. Schistosoma mansoni Polo-like kinase 1: A mitotic kinase with key functions in parasite reproduction (2010), Int. J. Parasitol., 40, 1075-1086.
[Vitour 2009] Vitour, D.; Dabo, S.; Ahmadi Pour, M.; Vilasco, M.; Vidalain, P.O.; Jacob, Y.; Mezel-Lemoine, M.; Paz, S.; Arguello, M.; Lin, R.; Tangy, F.; Hiscott, J.; Meurs, E.F. Polo-like kinase 1 (PLK1) regulates interferon (IFN) induction by MAVS (2009), J. Biol. Chem., 284, 21797-21809.
[Draghetti 2009] Draghetti, C.; Salvat, C.; Zanoguera, F.; Curchod, M.L.; Vignaud, C.; Peixoto, H.; Di Cara, A.; Fischer, D.; Dhanabal, M.; Andreas, G.; Abderrahim, H.; Rommel, C.; Camps, M. Functional whole-genome analysis identifies polo-like kinase 2 and poliovirus receptor as essential for neuronal differentiation upstream of the negative regulator alphaB-crystallin (2009), J. Biol. Chem., 284, 32053-32065.
[Beria 2010] Beria, I.; Ballinari, D.; Bertrand, J.A.; Borghi, D.; Bossi, R.T.; Brasca, M.G.; Cappella, P.; Caruso, M.; Ceccarelli, W.; Ciavolella, A.; Cristiani, C.; Croci, V.; De Ponti, A.; Fachin, G.; Ferguson, R.D.; Lansen, J.; Moll, J.K.; Pesenti, E.; Posteri, H.; Perego, R.; Rocchetti, M.; Storici, P.; Volpi, D. Identification of 4,5-dihydro-1H-pyrazolo[4,3-h]quinazoline derivatives as a new class of orally and selective Polo-like kinase 1 inhibitors (2010), J. Med. Chem., 53, 3532-3551.
[Wang 2009] Wang, W.S.; Lee, M.S.; Tseng, C.E.; Liao, I.H.; Huang, S.P.; Lin, R.I.; Li, C. Interaction between human papillomavirus type 5 E2 and polo-like kinase 1 (2009), J. Med. Virol., 81, 536-544.
[Liang 2009] Liang, F.; Jin, F.; Liu, H.; Wang, Y. The molecular function of the yeast polo-like kinase Cdc5 in Cdc14 release during early anaphase (2009), Mol. Biol. Cell, 20, 3671-3679.
[Sillibourne 2010] Sillibourne, J.E.; Tack, F.; Vloemans, N.; Boeckx, A.; Thambirajah, S.; Bonnet, P.; Ramaekers, F.C.; Bornens, M.; Grand-Perret, T. Autophosphorylation of polo-like kinase 4 and its role in centriole duplication (2010), Mol. Biol. Cell, 21, 547-561.
[Kishi 2009] Kishi, K.; van Vugt, M.A.; Okamoto, K.; Hayashi, Y.; Yaffe, M.B. Functional dynamics of Polo-like kinase 1 at the centrosome (2009), Mol. Cell. Biol., 29, 3134-3150.
[Archambault 2009] Archambault, V.; Glover, D. Polo-like kinases: Conservation and divergence in their functions and regulation (2009), Nat. Rev. Mol. Cell Biol., 10, 265-275.
[Andrysik 2010] Andrysik, Z.; Bernstein, W.Z.; Deng, L.; Myer, D.L.; Li, Y.Q.; Tischfield, J.A.; Stambrook, P.J.; Bahassi, E.M. The novel mouse Polo-like kinase 5 responds to DNA damage and localizes in the nucleolus (2010), Nucleic Acids Res., 38, 2931-2943.
[Schmit 2010] Schmit, T.L.; Ledesma, M.C.; Ahmad, N. Modulating polo-like kinase 1 as a means for cancer chemoprevention (2010), Pharm. Res., 27, 989-998.
[Vidanes 2010] Vidanes, G.M.; Sweeney, F.D.; Galicia, S.; Cheung, S.; Doyle, J.P.; Durocher, D.; Toczyski, D.P. CDC5 inhibits the hyperphosphorylation of the checkpoint kinase Rad53, leading to checkpoint adaptation (2010), PLoS Biol., 8, e1000286.
[Sun 2009] Sun, D.; Luthra, P.; Li, Z.; He, B. PLK1 down-regulates parainfluenza virus 5 gene expression (2009), PLoS Pathog., 5, e1000525.
[Park 2009] Park, J.E.; Li, L.; Park, J.; Knecht, R.; Strebhardt, K.; Yuspa, S.H.; Lee, K.S. Direct quantification of polo-like kinase 1 activity in cells and tissues using a highly sensitive and specific ELISA assay (2009), Proc. Natl. Acad. Sci. USA, 106, 1725-1730.
[Caruso 2012] Caruso, M.; Valsasina, B.; Ballinari, D.; Bertrand, J.; Brasca, M.G.; Caldarelli, M.; Cappella, P.; Fiorentini, F.; Gianellini, L.M.; Scolaro, A.; Beria, I. 5-(2-amino-pyrimidin-4-yl)-1H-pyrrole and 2-(2-amino-pyrimidin-4-yl)-1,5,6,7-tetrahydro-pyrrolo[3,2-c]pyridin-4-one derivatives as new classes of selective and orally available Polo-like kinase 1 inhibitors (2012), Bioorg. Med. Chem. Lett., 22, 96-101.
[Bowers 2013] Bowers, S.; Truong, A.P.; Ye, M.; Aubele, D.L.; Sealy, J.M.; Neitz, R.J.; Hom, R.K.; Chan, W.; Dappen, M.S.; Galemmo, R.A.; Konradi, A.W.; Sham, H.L.; Zhu, Y.L.; Beroza, P.; Tonn, G.; Zhang, H.; Hoffman, J.; Motter, R.; Fauss, D.; Tanaka, P.; Bova, M.P.; Ren, Z.; Tam, D.; Ruslim, L.; Baker, J.; Pandya, D.; Diep, L.; F, F.i. Design and synthesis of highly selective, orally active Polo-like kinase-2 (Plk-2) inhibitors (2013), Bioorg. Med. Chem. Lett., 23, 2743-2749.
[Liu 2012] Liu, D.; Davydenko, O.; Lampson, M.A. Polo-like kinase-1 regulates kinetochore-microtubule dynamics and spindle checkpoint silencing (2012), J. Cell Biol., 198, 491-499.
[Chen 2015] Chen, D.X.; Huang, J.; Liu, M.; Xu, Y.G.; Jiang, C. Design, synthesis, and evaluation of non-ATP-competitive small-molecule polo-like kinase 1 (Plk1) inhibitors (2015), Arch. Pharm., 348, 2-9.
[Shan 2015] Shan, H.M.; Wang, T.; Quan, J.M. Crystal structure of the polo-box domain of polo-like kinase 2 (2015), Biochem. Biophys. Res. Commun., 456, 780-784.
[O'Connor 2015] O'Connor, A.; Maffini, S.; Rainey, M.D.; Kaczmarczyk, A.; Gaboriau, D.; Musacchio, A.; Santocanale, C. Requirement for PLK1 kinase activity in the maintenance of a robust spindle assembly checkpoint (2015), Biol. Open, 5, 11-19.
[Liu 2015] Liu, M.; Huang, J.; Chen, D.X.; Jiang, C. Identification of indole-3-carboxylic acids as non-ATP-competitive Polo-like kinase 1 (Plk1) inhibitors (2015), Bioorg. Med. Chem. Lett., 25, 431-434.
[Benada 2015] Benada, J.; Burdova, K.; Lidak, T.; von Morgen, P.; Macurek, L. Polo-like kinase 1 inhibits DNA damage response during mitosis (2015), Cell Cycle, 14, 219-231.
[Rawal 2016] Rawal, C.C.; Riccardo, S.; Pesenti, C.; Ferrari, M.; Marini, F.; Pellicioli, A. Reduced kinase activity of polo kinase Cdc5 affects chromosome stability and DNA damage response in S. cerevisiae (2016), Cell Cycle, 15, 2906-2919.
[Rodriguez-Rodriguez 2016] Rodriguez-Rodriguez, J.A.; Moyano, Y.; Jativa, S.; Queralt, E. Mitotic exit function of polo-like kinase Cdc5 is dependent on sequential activation by Cdk1 (2016), Cell Rep., 15, 2050-2062.
[Berg 2016] Berg, A.; Berg, T. Inhibitors of the polo-Box domain of polo-like kinase 1 (2016), ChemBioChem, 17, 650-656.
[Park 2015] Park, C.H.; Park, J.E.; Kim, T.S.; Kang, Y.H.; Soung, N.K.; Zhou, M.; Kim, N.H.; Bang, J.K.; Lee, K.S. Mammalian polo-like kinase 1 (Plk1) promotes proper chromosome segregation by phosphorylating and delocalizing the PBIP1-CENP-Q complex from kinetochores (2015), J. Biol. Chem., 290, 8569-8581.
[Xiao 2016] Xiao, D.; Yue, M.; Su, H.; Ren, P.; Jiang, J.; Li, F.; Hu, Y.; Du, H.; Liu, H.; Qing, G. Polo-like kinase-1 regulates Myc stabilization and activates a feedforward circuit promoting tumor cell survival (2016), Mol. Cell, 64, 493-506.
[Lera 2016] Lera, R.F.; Potts, G.K.; Suzuki, A.; Johnson, J.M.; Salmon, E.D.; Coon, J.J.; Burkard, M.E. Decoding Polo-like kinase 1 signaling along the kinetochore-centromere axis (2016), Nat. Chem. Biol., 12, 411-418.
[Ritter 2016] Ritter, A.; Friemel, A.; Kreis, N.N.; Louwen, F.; Yuan, J. Impact of Polo-like kinase 1 inhibitors on human adipose tissue-derived mesenchymal stem cells (2016), Oncotarget, 6, 6641-6655.
[Klebba 2015] Klebba, J.E.; Buster, D.W.; McLamarrah, T.A.; Rusan, N.M.; Rogers, G.C. Autoinhibition and relief mechanism for polo-like kinase 4 (2015), Proc. Natl. Acad. Sci. USA, 112, E657-E666.
[Chauhan 2019] Chauhan, S.; Samanta, S.; Sharma, N.; Thakur, J.K.; Dev, K.; Sourirajan, A. Saccharomyces cerevisiae polo-like kinase, Cdc5 exhibits ATP-dependent Mg2+-enhanced kinase activity in vitro (2019), Heliyon, 5, e03050 .
[Boese 2018] Boese, C.J.; Nye, J.; Buster, D.W.; McLamarrah, T.A.; Byrnes, A.E.; Slep, K.C.; Rusan, N.M.; Rogers, G.C. Asterless is a polo-like kinase 4 substrate that both activates and inhibits kinase activity depending on its phosphorylation state (2018), Mol. Biol. Cell, 29, 2874-2886 .
[Long 2016] Long, T.; Neitz, R.J.; Beasley, R.; Kalyanaraman, C.; Suzuki, B.M.; Jacobson, M.P.; Dissous, C.; McKerrow, J.H.; Drewry, D.H.; Zuercher, W.J.; Singh, R.; Caffrey, C.R. Structure-bioactivity relationship for benzimidazole thiophene inhibitors of polo-like kinase 1 (PLK1), a potential drug target in Schistosoma mansoni (2016), PLoS Negl. Trop. Dis., 10, e0004356 .